MNXR161923: Phospholipid: diacylglycerol acyltransferase (16:0/20:5(5Z,8Z,11Z,14Z,17Z)/20:5(5Z,8Z,11Z,14Z,17Z))

Reaction: 1,2-Diacyl-sn-glycerol(16:0/20:5(5Z,8Z,11Z,14Z,17Z)) + Phosphatidylcholine(18:2(9Z,12Z)/20:5(5Z,8Z,11Z,14Z,17Z)) = 1-18:2(9Z,12Z)-2-lysophosphatidylcholine + Triacylglycerol (16:0/20:5(5Z,8Z,11Z,14Z,17Z)/20:5(5Z,8Z,11Z,14Z,17Z))
Not balanced or not checked.

The same reaction in each source database:
- BiGG PLDAGAT_PALM_EPA_EPA_PC_8_c (Phospholipid: diacylglycerol acyltransferase (16:0/20:5(5Z,8Z,11Z,14Z,17Z)/20:5(5Z,8Z,11Z,14Z,17Z))): 1-18:2(9Z,12Z)-2-lysophosphatidylcholine + Triacylglycerol (16:0/20:5(5Z,8Z,11Z,14Z,17Z)/20:5(5Z,8Z,11Z,14Z,17Z)) = 1,2-Diacyl-sn-glycerol(16:0/20:5(5Z,8Z,11Z,14Z,17Z)) + Phosphatidylcholine(18:2(9Z,12Z)/20:5(5Z,8Z,11Z,14Z,17Z))
